Relations of Homo sapiens STIMATE in Comparative Toxicogenomics Database, through Pathway Commons
Gene-to-gene relations here were derived automatically, often by joining two papers through a shared chemical. They need not mean that one gene acts on the other.

STIMATE is affected by CGP 52608 [PMID 28238834]; N(alpha)-methyl-L-tryptophan [PMID 31054353]; acrylamide [PMID 32763439]; aflatoxin B1 [PMID 27153756, 30157460]; benzo[a]pyrene [PMID 27901495, 32234424]; bisphenol A [PMID 31601247]; carbamazepine [PMID 25979313]; cyclosporin A [PMID 20106945]; fulvestrant [PMID 31601247]; niclosamide [PMID 36318118]; valproic acid [PMID 25979313].
STIMATE is in a complex with RORA.